sn-glycerol 3-phosphate anaerobic respiration

Organisms with evidence: Escherichia coli str. K-12 substr. MG1655, Aliivibrio fischeri
Source: MetaCyc

Identifier: PWY0-1584
Synonyms: periplasmic glycerol-3-phosphate to nitrate electron transfer; nitrate reduction X (dissimilatory, periplasmic)
Pathway class: Anaerobic Respiration; Electron Transfer Chains; Nitrate Reduction
Expected taxonomic range: Archaea; Bacteria

Reaction steps:
1. a ubiquinone [out] + sn-glycerol 3-phosphate => an ubiquinol [out] + glycerone phosphate (EC 1.1.5.3; RXN0-5260)
   enzyme: aerobic glycerol 3-phosphate dehydrogenase [Escherichia coli], encoded by glpD (b3426); cofactors: FAD; inhibited by D-glyceraldehyde 3-phosphate (competitive), 3-phospho-D-glycerate (competitive), 2-phospho-D-glycerate (competitive), glycerone phosphate (competitive), phosphoenolpyruvate (competitive), 2-phosphoglycolate (competitive); located in cytosol, inner membrane (sensu Gram-negative Bacteria)
2. an ubiquinol + 2 oxidized [NapC protein] [out] => a ubiquinone + 2 H+ [out] + 2 reduced [NapC protein] [out] (EC 7.1.1.8; RXN-18584)
   enzyme: ubiquinol—[NapC cytochrome] reductase [Escherichia coli], encoded by napG (b2205) + napH (b2204); located in periplasm (sensu Gram-negative Bacteria), inner membrane (sensu Gram-negative Bacteria)
3. nitrate + 2 reduced [NapC protein] + 2 H+ => H2O + 2 oxidized [NapC protein] + nitrite (EC 1.9.6.1; NITRATE-REDUCTASE-CYTOCHROME-RXN)
   enzyme: nitrate reductase [Aliivibrio fischeri], encoded by napA (VF_1905) + napB (Q5E3J7); cofactors: bis(guanylyl molybdopterin) cofactor, a [4Fe-4S] iron-sulfur cluster, a c-type cytochrome
   enzyme: nitrate reductase (cytochrome) [Escherichia coli], encoded by napB (b2203) + napA (b2206); cofactors: heme c, a [4Fe-4S] iron-sulfur cluster, bis(guanylyl molybdopterin) cofactor; located in periplasm (sensu Gram-negative Bacteria)

Genes (5): glpD, napG, napH, napA, napB
